Reaction: NADH (MNXM10) + 3alpha,7alpha,12alpha-trihydroxy-24-oxo-5beta-cholestan-26-oyl-CoA (MNXM1104105) + H(+) (MNXM1) = 24(R),25(R)-varanoyl-CoA (MNXM166027) + NAD(+) (MNXM8)
Mass and charge balanced.
Compounds:
- NADH (MNXM10; chebi:57945), C21H27N7O14P2, charge -2, SMILES NC(=O)C1=CN([C@@H]2O[C@H](COP(=O)([O-])OP(=O)([O-])OC[C@H]3O[C@@H](N4C=NC5=C4N=CN=C5N)[C@H](O)[C@@H]3O)[C@@H](O)[C@H]2O)C=CC1
- 3alpha,7alpha,12alpha-trihydroxy-24-oxo-5beta-cholestan-26-oyl-CoA (MNXM1104105; chebi:58507), C48H74N7O21P3S, charge -4, SMILES CC(C(=O)CC[C@@H](C)[C@H]1CC[C@H]2[C@@H]3[C@H](O)C[C@@H]4C[C@H](O)CC[C@]4(C)[C@H]3C[C@H](O)[C@]12C)C(=O)SCCNC(=O)CCNC(=O)[C@H](O)C(C)(C)COP(=O)([O-])OP(=O)([O-])OC[C@H]1O[C@@H](N2C=NC3=C2N=CN=C3N)[C@H](O)[C@@H]1OP(=O)([O-])[O-]
- H(+) (MNXM1; mnx:PROTON), H, charge 1, SMILES [H+]
- 24(R),25(R)-varanoyl-CoA (MNXM166027; biggM:CE5168), C48H76N7O21P3S, charge -4, SMILES C[C@@H](CC[C@H](O)[C@@H](C)C(=O)SCCN=C([O-])CCN=C([O-])C(O)C(C)(C)COP(=O)(O)OP(=O)(O)OC[C@@H]1O[C@H](N2C=NC3=C(N)N=CN=C32)[C@H](O)[C@@H]1OP(=O)([O-])[O-])[C@@H]1CCC2C3C(C[C@H](O)[C@]21C)C1(C)CC[C@@H](O)CC1C[C@H]3O
- NAD(+) (MNXM8; chebi:57540), C21H26N7O14P2, charge -1, SMILES NC(=O)C1=CC=C[N+]([C@@H]2O[C@H](COP(=O)([O-])OP(=O)([O-])OC[C@H]3O[C@@H](N4C=NC5=C4N=CN=C5N)[C@H](O)[C@@H]3O)[C@@H](O)[C@H]2O)=C1

The same reaction in each source database:
- BiGG: H+ + Nicotinamide adenine dinucleotide - reduced + 3alpha,7alpha,12alpha-Trihydroxy-5beta-24-oxocholestanoyl-CoA = Nicotinamide adenine dinucleotide + 24(R),25(R)-varanoyl-CoA; (24R,25R)-3alpha,7alpha,12alpha,24-tetrahydroxy-5beta-cholestan-26-oyl-CoA

Names: RE3250

Source identifiers: BiGG RE3250C
MetaNetX MNXR103850
